Relations of Homo sapiens CLCN2 in HumanCyc, through Pathway Commons
These relations were computed from reaction records, so a cited paper may support only one of the underlying steps.

CLCN2 catalyses a step that follows the step catalysed by SLC4A10; SLC4A8 [PMID 11133997].
CLCN2 catalyses a step that precedes the step catalysed by CLCN6; SLC4A10; SLC4A8 [PMID 11133997].
CLCN2 controls transport of the chemical chloride [PMID 1315307, 1321750, 1379744, 1664410, 1849271, 2155780 and 47 more].